Digestion and Absorption of Milk Phospholipids in Newborns and Adults
Digestion and Absorption of Milk Phospholipids in Newborns and Adults. Åke Nilsson, et al. Front Nutr. 2021;8:724006. PMC8417471, F1

Digestion and absorption of three major polar lipids in milk. Lipids in the milk are organized in the milk fat globule (MFG) with polar lipids in the membrane and triacylglycerol (TAG) in the core. The secretory pancreatic phospholipase A2 IB (sPLA2 IB), sPLA2, and sPLA2X hydrolyze phosphatidylcholine (PC) to lysoPC and may release arachidonic acid (ARA) for both phospholipid (PL) and prostaglandin (PGD) synthesis. Phospholipase B (PLB) can degrade both PC and lysoPC to glycerophosphocholine (GPC) and then by GDE5 to choline. Both lysoPC and choline are absorbed. Absorbed lysoPC may release choline that can, in turn, be phosphorylated to choline phosphate (ChP) in mucosal cells. Sphingomyelin (SM) is sequentially hydrolyzed by alkaline SMase (alk-SMase), neutral ceramidase (N-CDase), and bile salt-stimulated lipase (BSSL) to ceramide (Cer), sphingosine (Sph), and fatty acid (FA). The cleaved ChP is degraded to choline by intestinal alkaline phosphatase (IAP). Then, Sph, choline, and FA are absorbed. The Sph in mucosa may be phosphorylated by sphingosine kinase (SPK) to S1P, most of which is degraded by sphingosine lyase (SPL) to palmitaldehyde and further converted into palmitic acid. This reaction generates ethanolamine phosphate (ethanolamine-P). Both ethanolamine and choline are substrate for synthesis of phosphatidylethanolamine (PE) and PC, respectively, via the Kennedy pathway or transported via portal vein. PE is degraded by sPLA2 IB, sPLA2 IIA, PLRP2, and PLB to lysoPE for absorption. LysoPE can be degraded by PLB to glycerophosphoethanolamine (GPE) and then to ethanolamine likely by GDE5 for absorption and resynthesis of PE. Meanwhile, polyunsaturated fatty acid (PUFA) can be formed during PE hydrolysis. Furthermore, transport and metabolism of PUFA from PE, FA from SM, and ARA from PC hydrolysis are not shown in the figure (For other abbreviations, see the text).

Automatic matches of the figure's words to Mus musculus gene names (unchecked): fa, Tag, pc, Spl
